Cyt1, FAD-dependent monooxygenase (MITE MITE0000308; uniprot A0AAU8CJ00, genpept XCG46251.1)

Cofactors: FAD, NAD, NADP
Hydroxylates acyl dihydroxyphenylacetic acids.

Reaction 1: hydroxylation. Hydroxylation of acyl dihydroxyphenylacetic acids.
  CCCCCCCC(=O)c1c(O)cc(O)cc1CC(=O)O => CCCCCCCC(=O)c1c(CC(=O)O)cc(O)c(O)c1O (Hydroxylation of cytosporone A.) [intermediate]
  CCCCCC(=O)c1c(O)cc(O)cc1CC(=O)O => CCCCCC(=O)c1c(CC(=O)O)cc(O)c(O)c1O (Hydroxylation of the heptaketide homologue of cytosoporone A.) [intermediate]
  C[C@@H](O)CCCCCCCC(=O)c1c(O)cc(O)cc1CC(=O)O => C[C@@H](O)CCCCCCCC(=O)c1c(CC(=O)O)cc(O)c(O)c1O (Hydroxylation of an analogue of dothiorelone.) [intermediate]
  reaction SMARTS: [#6:1]-[#6:2]-[#6:3]-[#6:4]-[#6:5]-[#6:6](-[#6:8]1:[#6:18](-[#8:19]):[#6:17]:[#6:15](-[#8:16]):[#6:14]:[#6:9]:1-[#6:10]-[#6:11](-[#8:13])=[#8:12])=[#8:7]>>[#6:1]-[#6:2]-[#6:3]-[#6:4]-[#6:5]-[#6:6](=[#8:7])-[#6:8]1:[#6:9](-[#6:10]-[#6:11](=[#8:12])-[#8:13]):[#6:14]:[#6:15](-[#8:16]):[#6:17](-[#8]):[#6:18]:1-[#8:19]
  evidence: Heterologous expression, In vitro assay; doi:10.1021/jacs.3c14066

References: doi:10.1021/jacs.3c14066